1,1,1-trichloro-2-(4-hydroxyphenyl)-2-(4-methoxyphenyl)ethane
Rattus norvegicus, Comparative Toxicogenomics Database, MeSH C495657

1,1,1-trichloro-2-(4-hydroxyphenyl)-2-(4-methoxyphenyl)ethane results in increased activity of protein:
- Nr1i3 (PMID 11353743)

Interactions in context:
- CYP2B1 protein results in increased hydroxylation of 1,1,1-trichloro-2-(4-hydroxyphenyl)-2-(4-methoxyphenyl)ethane (PMID 12167570)
